Reaction: S-(Gluthathionyl)-bimane (MNXM165121) + bromide (MNXM740736) = monobromobimane (MNXM19426) + glutathione (MNXM490899)
Not balanced or not checked.
Compounds:
- S-(Gluthathionyl)-bimane (MNXM165121; sabiorkM:25028)
- bromide (MNXM740736; chebi:15858), Br, charge -1, SMILES [Br-]
- monobromobimane (MNXM19426; chebi:62825), C10H11BrN2O2, charge 0, SMILES CC1=C(C)N2C(CBr)=C(C)C(=O)N2C1=O
- glutathione (MNXM490899; chebi:57925), C10H16N3O6S, charge -1, SMILES [NH3+][C@@H](CCC(=O)N[C@@H](CS)C(=O)NCC(=O)[O-])C(=O)[O-]

The same reaction in each source database:
- SABIO-RK: Reduced glutathione + Monobromobimane = Hydrobromic acid + S-(Gluthathionyl)-bimane

Names: glutathione transferase
EC numbers: 2.5.1.18 (glutathione transferase)
Source identifiers: SABIO-RK 10195
MetaNetX MNXR129505
